eukaryotic translation initiation factor 4E transporter
KEGG ortholog K18728
Symbol: EIF4ENIF1

Functional classification
KEGG Orthology (KO) > Brite Hierarchies > Protein families: genetic information processing > Messenger RNA biogenesis
Messenger RNA biogenesis > Eukaryotic type > mRNA surveillance and transport factors > Transport factors > eIF4F and regulatory proteins
Messenger RNA biogenesis > Eukaryotic type > mRNA surveillance and transport factors > mRNA cycle factors > P-body specific factors

Genes in model organisms
Homo sapiens (human): EIF4ENIF1
Mus musculus (house mouse): Eif4enif1
Drosophila melanogaster (fruit fly): 4E-T
Caenorhabditis elegans (nematode): ifet-1
Rattus norvegicus (rat): Eif4enif1
Danio rerio (zebrafish): eif4enif1

References
Wichroski MJ et al. Human retroviral host restriction factors APOBEC3G and APOBEC3F localize to mRNA processing bodies. PLoS Pathog 2:e41 (2006) doi:10.1371/journal.ppat.0020041
Dostie J et al. A novel shuttling protein, 4E-T, mediates the nuclear import of the mRNA 5' cap-binding protein, eIF4E. EMBO J 19:3142-56 (2000) doi:10.1093/emboj/19.12.3142
